Rutin biosynthesis pathway in buckwheat
Pollen parent affects rutin content of seeds of buckwheat (Fagopyrum esculentum). Shiori Otsuka, et al. Breed Sci. 2025 Jun;75(3). PMC12457789, F1

Rutin biosynthesis pathway in buckwheat. Enzymes are indicated in upper-case blue letters. Arrows indicate reactions catalyzed by the indicated enzymes. PAL, phenylalanine ammonia-lyase; C4H, cinnamate 4-hydroxylase; 4CL, 4-coumarate:Coa ligase; CHS, chalcone synthase; CHI, chalcone isomerase; F3H, flavanone 3-hydroxylase; F3ʹH, flavonoid 3ʹ-hydroxylase; F3ʹ5ʹH, flavonoid 3ʹ5ʹ-hydroxylase; FLS, flavonol synthase; GTR, flavonol glycosyltransferase
